# F-box protein 30
KEGG ortholog K10307
Symbol: FBXO30

## Functional classification
- KEGG Orthology (KO) > Brite Hierarchies > Protein families: genetic information processing > Ubiquitin system
- Ubiquitin system > Ubiquitin ligases (E3) > Multi subunit type E3 > SCF complex > Target recognizing subunit (F-box)

## Genes in model organisms
- Homo sapiens (human): FBXO30
- Mus musculus (house mouse): Fbxo30
- Caenorhabditis elegans (nematode): C10E2.2
- Rattus norvegicus (rat): Fbxo30
- Danio rerio (zebrafish): fbxo30a, fbxo30b

## References
- Sartori R et al. BMP signaling controls muscle mass. Nat Genet 45:1309-18 (2013) PMID:24076600
